Organism: Burkholderia mallei (strain SAVP1)

Sub-pathway: heme O from protoheme
Step 1 of 1: Protoheme IX farnesyltransferase, gene ctaB (BMASAVP1_A0160), UniProt A1UZV8, EC 2.5.1.141
  heme b + (2E,6E)-farnesyl diphosphate + H2O = Fe(II)-heme o + diphosphate [RHEA:28070]
  Location: Cell inner membrane; Multi-pass membrane protein
  Function: Converts heme B (protoheme IX) to heme O by substitution of the vinyl group on carbon 2 of heme B porphyrin ring with a hydroxyethyl farnesyl side group.
  Evidence for the pathway: by sequence model

Pathway: heme O biosynthesis (porphyrin-containing compound metabolism) in Burkholderia mallei (strain SAVP1).
